Class: ligand-gated ion channel

Ligands:
1. Endogenous: ATP (activator, non-selective; human; < mM range)
2. Endogenous: Ca2+ (activator, non-selective; human)
3. Endogenous: IP3 (activator, non-selective; human; endogenous; nM - μM range)
4. Approved drug: caffeine (antagonist, non-selective; human; mM range)
5. adenophostin A (activator, non-selective; human; pharmacological; nM range)
6. inositol 2,4,5-trisphosphate (activator, non-selective; human; pharmacological; also activated by other InsP3 analogues)
7. PIP2 (antagonist, non-selective; human; μM range)
8. decavanadate (antagonist, non-selective; human; μM range)
9. xestospongin C (antagonist, non-selective; human; μM range)

Target: IP3R1
Family: IP3 receptors
Genes: human ITPR1; mouse Itpr1; rat Itpr1